Candidate Mus musculus genes, from OCR of the figure and alias matching: Vhl, oh, Epo

Caption: The control of erythropoietin synthesis by the oxygen sensing pathway.In the presence of oxygen HIFalpha is hydroxylated by the prolyl hydroxylase PHD2 and once modified the von Hippel Lindau (VHL) protein is able to bind. HIFalpha is then targeted to the proteasome. In the absence of oxygen HIFalpha is not hydroxylated and VHL does not associate thereby allowing HIFalpha to bind to hypoxia response elements (HRE) in target genes such as EPO.
Paper: Familial erythrocytosis arising from a gain-of-function mutation in the HIF2A gene of the oxygen sensing pathway. Melanie J Percy. Ulster Med J. 2008 May;77(2):86-88. PMC2516423, F1
Pathway figure: The control of erythropoietin synthesis by the oxygen sensing pathway.In the presence of oxygen HIFalpha is hydroxylated by the prolyl hydroxylase PHD2 and once modified the von Hippel Lindau (VHL) protein is able to bind
